A biochemical reaction

Equation
Geranylgeranyl diphosphate + H2O <=> Geranylgeraniol + Diphosphate

Compounds
- H2O (C00001, H2O)
- Diphosphate (C00013, H4P2O7)
- Geranylgeranyl diphosphate (C00353, C20H36O7P2)
- Geranylgeraniol (C09094, C20H34O)

Substrate-product pairs
- Geranylgeranyl diphosphate / Geranylgeraniol (RC00017)

Pathways
- Diterpenoid biosynthesis (map00904)
- Biosynthesis of secondary metabolites (map01110)

The reaction described above: geranyl-diphosphate diphosphohydrolase
KEGG reaction R08993

Enzymes
- geranylgeranyl diphosphate diphosphatase (EC 3.1.7.5)

Cross-references
- RHEA: 26240
